# MYOCD (myocardin)

Organism: Homo sapiens
Source: CollecTRI
Content: signed transcription factor to target gene interactions collected from curated and text-mined resources

Activated targets (9):
- BMP10 (bone morphogenetic protein 10): NTNU curated (sign from the factor's usual mode); PMID 22996691
- ACTA2 (actin alpha 2, smooth muscle): Pavlidis2021 (sign from the factor's usual mode); PMID 20093628
- MYOCD (myocardin): NTNU curated (sign from the factor's usual mode); PMID 17021041
- TAGLN (transgelin): Pavlidis2021; PMID 20093628, 20511232
- SGCA (sarcoglycan alpha): Pavlidis2021; PMID 25091331
- ITGA8 (integrin subunit alpha 8): NTNU curated (sign from the factor's usual mode); PMID 23142384
- ACTG2 (actin gamma 2, smooth muscle): GOA, NTNU curated, SIGNOR, TRRUST; PMID 19797053, 24106278
- CNN1 (calponin 1): Pavlidis2021; PMID 20511232
- MYLK (myosin light chain kinase): GOA, NTNU curated, Pavlidis2021; PMID 16260603, 16407417, 24252873
